Reaction catalysed:
- dCTP + H2O + H(+) = dUTP + NH4(+)
Rhea reactions: dCTP + H2O + H(+) = dUTP + NH4(+) (RHEA:22680)
Cofactors recorded on its proteins: Zn(2+) (5)
Pathways recorded on its proteins:
- Pyrimidine metabolism; dUMP biosynthesis; dUMP from dCTP (dUTP route) (335)

Swiss-Prot proteins (340 in 340 organisms):
- Acidianus ambivalens (Desulfurolobus ambivalens): dcd (Q02103)
- Acidiphilium cryptum (strain JF-5): dcd (A5FYN3)
- Acidithiobacillus ferrooxidans (strain ATCC 23270 / DSM 14882 / CIP 104768 / NCIMB 8455) (Ferrobacillus ferrooxidans (strain ATCC 23270)): dcd (B7J7X4)
- Acidithiobacillus ferrooxidans (strain ATCC 53993 / BNL-5-31) (Leptospirillum ferrooxidans (ATCC 53993)): dcd (B5EN98)
- Acidobacterium capsulatum (strain ATCC 51196 / DSM 11244 / BCRC 80197 / JCM 7670 / NBRC 15755 / NCIMB 13165 / 161): dcd (C1F6A5)
- Acidovorax ebreus (strain TPSY) (Diaphorobacter sp. (strain TPSY)): dcd (B9MFG4)
- Acidovorax sp. (strain JS42): dcd (A1W538)
- Acinetobacter baumannii (strain AB0057): dcd (B7I774)
- Acinetobacter baumannii (strain AB307-0294): dcd (B7GZ86)
- Acinetobacter baumannii (strain ACICU): dcd (B2HUI0)
- Acinetobacter baumannii (strain ATCC 17978 / DSM 105126 / CIP 53.77 / LMG 1025 / NCDC KC755 / 5377): dcd (A3M2T0)
- Acinetobacter baumannii (strain AYE): dcd (B0V8B3)
- Acinetobacter baumannii (strain SDF): dcd (B0VU22)
- Acinetobacter baylyi (strain ATCC 33305 / BD413 / ADP1): dcd (Q6FE29)
- Actinobacillus pleuropneumoniae serotype 3 (strain JL03): dcd (B0BPB6)
- Actinobacillus pleuropneumoniae serotype 5b (strain L20): dcd (A3N0J5)
- Actinobacillus pleuropneumoniae serotype 7 (strain AP76): dcd (B3H1H2)
- Actinobacillus succinogenes (strain ATCC 55618 / DSM 22257 / CCUG 43843 / 130Z): dcd (A6VMP5)
- Aeromonas hydrophila subsp. hydrophila (strain ATCC 7966 / DSM 30187 / BCRC 13018 / CCUG 14551 / JCM 1027 / KCTC 2358 / NCIMB 9240 / NCTC 8049): dcd (A0KKF9)
- Aeromonas salmonicida (strain A449): dcd (A4SML2)
- Aeropyrum pernix (strain ATCC 700893 / DSM 11879 / JCM 9820 / NBRC 100138 / K1): dcd (Q9YFA8)
- Albidiferax ferrireducens (strain ATCC BAA-621 / DSM 15236 / T118) (Rhodoferax ferrireducens): dcd (Q21TA1)
- Alcanivorax borkumensis (strain ATCC 700651 / DSM 11573 / NCIMB 13689 / SK2): dcd (Q0VP73)
- Alteromonas mediterranea (strain DSM 17117 / CIP 110805 / LMG 28347 / Deep ecotype): dcd (B4RZ25)
- Anaplasma marginale (strain Florida): dcd (B9KHN3)
- Anaplasma marginale (strain St. Maries): dcd (Q5PBP3)
- Anaplasma phagocytophilum (strain HZ): dcd (Q2GLJ4)
- Aromatoleum aromaticum (strain DSM 19018 / LMG 30748 / EbN1) (Azoarcus sp. (strain EbN1)): dcd (Q5P236)
- Azoarcus olearius: dcd (A1KAG0)
- Azotobacter vinelandii (strain DJ / ATCC BAA-1303): dcd (C1DEF6)
- Baumannia cicadellinicola subsp. Homalodisca coagulata: dcd (Q1LT76)
- Bordetella avium (strain 197N): dcd (Q2KYR0)
- Bordetella bronchiseptica (strain ATCC BAA-588 / NCTC 13252 / RB50) (Alcaligenes bronchisepticus): dcd (Q7WP40)
- Bordetella parapertussis (strain 12822 / ATCC BAA-587 / NCTC 13253): dcd (Q7W1D3)
- Bordetella pertussis (strain Tohama I / ATCC BAA-589 / NCTC 13251): dcd (Q7W0F2)
- Bordetella petrii (strain ATCC BAA-461 / DSM 12804 / CCUG 43448 / CIP 107267 / Se-1111R): dcd (A9I7R5)
- Buchnera aphidicola subsp. Acyrthosiphon pisum (strain APS) (Acyrthosiphon pisum symbiotic bacterium): dcd (P57209)
- Buchnera aphidicola subsp. Baizongia pistaciae (strain Bp): dcd (P59464)
- Buchnera aphidicola subsp. Schizaphis graminum (strain Sg): dcd (Q9ZHD8)
- Burkholderia ambifaria (strain ATCC BAA-244 / DSM 16087 / CCUG 44356 / LMG 19182 / AMMD) (Burkholderia cepacia (strain AMMD)): dcd (Q0BCT7)
- Burkholderia ambifaria (strain MC40-6): dcd (B1YUS8)
- Burkholderia cenocepacia (strain ATCC BAA-245 / DSM 16553 / LMG 16656 / NCTC 13227 / J2315 / CF5610) (Burkholderia cepacia (strain J2315)): dcd (B4E8D6)
- Burkholderia cenocepacia (strain HI2424): dcd (A0K9K6)
- Burkholderia lata (strain ATCC 17760 / DSM 23089 / LMG 22485 / NCIMB 9086 / R18194 / 383): dcd (Q39DV8)
- Burkholderia mallei (strain ATCC 23344): dcd (Q62LD5)
- Burkholderia mallei (strain NCTC 10229): dcd (A2SAG2)
- Burkholderia mallei (strain NCTC 10247): dcd (A3MLM0)
- Burkholderia mallei (strain SAVP1): dcd (A1V5V5)
- Burkholderia multivorans (strain ATCC 17616 / 249): dcd (A9AHK2)
- Burkholderia orbicola (strain AU 1054): dcd (Q1BUI0)
- Burkholderia orbicola (strain MC0-3): dcd (B1JWR9)
- Burkholderia pseudomallei (strain 1106a): dcd (A3NSM2)
- Burkholderia pseudomallei (strain 668): dcd (A3N6Y6)
- Burkholderia pseudomallei (strain K96243): dcd (Q63W86)
- Burkholderia thailandensis (strain ATCC 700388 / DSM 13276 / CCUG 48851 / CIP 106301 / E264): dcd (Q2T083)
- Burkholderia vietnamiensis (strain G4 / LMG 22486) (Burkholderia cepacia (strain R1808)): dcd (A4JGW2)
- Caldivirga maquilingensis (strain ATCC 700844 / DSM 13496 / JCM 10307 / IC-167): dcd (A8MC64)
- Campylobacter concisus (strain 13826): dcd (A7ZFS7)
- Campylobacter curvus (strain 525.92): dcd (A7H0H0)
- Campylobacter fetus subsp. fetus (strain 82-40): dcd (A0RR66)
- Campylobacter hominis (strain ATCC BAA-381 / DSM 21671 / CCUG 45161 / LMG 19568 / NCTC 13146 / CH001A): dcd (A7I3J2)
- Campylobacter jejuni (strain RM1221): dcd (Q5HTB5)
- Campylobacter jejuni subsp. doylei (strain ATCC BAA-1458 / RM4099 / 269.97): dcd (A7H291)
- Campylobacter jejuni subsp. jejuni serotype O:2 (strain ATCC 700819 / NCTC 11168): dcd (Q9PN07)
- Campylobacter jejuni subsp. jejuni serotype O:6 (strain 81116 / NCTC 11828): dcd (A8FMZ7)
- Campylobacter lari (strain RM2100 / D67 / ATCC BAA-1060): dcd (B9KDH6)
- Cellvibrio japonicus (strain Ueda107) (Pseudomonas fluorescens subsp. cellulosa): dcd (B3PEB5)
- Chlamydia abortus (strain DSM 27085 / S26/3) (Chlamydophila abortus): dcd (Q5L687)
- Chlamydia caviae (strain ATCC VR-813 / DSM 19441 / 03DC25 / GPIC) (Chlamydophila caviae): dcd (Q823K6)
- Chlamydia felis (strain Fe/C-56) (Chlamydophila felis): dcd (Q254B3)
- Chlamydia muridarum (strain MoPn / Nigg): dcd (Q9PKZ9)
- Chlamydia pneumoniae (Chlamydophila pneumoniae): dcd (Q9Z8F1)
- Chlamydia trachomatis serovar A (strain ATCC VR-571B / DSM 19440 / HAR-13): dcd (Q3KMY3)
- Chlamydia trachomatis serovar D (strain ATCC VR-885 / DSM 19411 / UW-3/Cx): dcd (O84042)
- Chlamydia trachomatis serovar L2 (strain ATCC VR-902B / DSM 19102 / 434/Bu): dcd (B0B9E6)
- Chlamydia trachomatis serovar L2b (strain UCH-1/proctitis): dcd (B0BB25)
- Chloroflexus aggregans (strain MD-66 / DSM 9485): dcd (B8G3E6)
- Chloroflexus aurantiacus (strain ATCC 29364 / DSM 637 / Y-400-fl): dcd (B9LAF7)
- Chloroflexus aurantiacus (strain ATCC 29366 / DSM 635 / J-10-fl): dcd (A9WHV4)
- Chromobacterium violaceum (strain ATCC 12472 / DSM 30191 / JCM 1249 / CCUG 213 / NBRC 12614 / NCIMB 9131 / NCTC 9757 / MK): dcd (Q7NS72)
- Chromohalobacter israelensis (strain ATCC BAA-138 / DSM 3043 / CIP 106854 / NCIMB 13768 / 1H11) (Chromohalobacter salexigens): dcd (Q1QVP3)
- Citrobacter koseri (strain ATCC BAA-895 / CDC 4225-83 / SGSC4696): dcd (A8AEF5)
- Colwellia psychrerythraea (strain 34H / ATCC BAA-681) (Vibrio psychroerythus): dcd (Q480H7)
- Coxiella burnetii (strain CbuG_Q212) (Coxiella burnetii (strain Q212)): dcd (B6J3W2)
- Coxiella burnetii (strain CbuK_Q154) (Coxiella burnetii (strain Q154)): dcd (B6J4W5)
- Coxiella burnetii (strain Dugway 5J108-111): dcd (A9KDG3)
- Coxiella burnetii (strain RSA 331 / Henzerling II): dcd (A9NA54)
- Coxiella burnetii (strain RSA 493 / Nine Mile phase I): dcd (Q83B31)
- Cronobacter sakazakii (strain ATCC BAA-894) (Enterobacter sakazakii): dcd (A7MHG9)
- Cupriavidus metallidurans (strain ATCC 43123 / DSM 2839 / NBRC 102507 / CH34) (Ralstonia metallidurans): dcd (Q1LJP8)
- Cupriavidus necator (strain ATCC 17699 / DSM 428 / KCTC 22496 / NCIMB 10442 / H16 / Stanier 337) (Ralstonia eutropha): dcd (Q0K7L4)
- Cupriavidus pinatubonensis (strain JMP 134 / LMG 1197) (Cupriavidus necator (strain JMP 134)): dcd (Q474W3)
- Cupriavidus taiwanensis (strain DSM 17343 / BCRC 17206 / CCUG 44338 / CIP 107171 / LMG 19424 / R1) (Ralstonia taiwanensis (strain LMG 19424)): dcd (B3R622)
- Danio rerio (Zebrafish) (Brachydanio rerio): cdadc1 (Q5U3U4)
- Dechloromonas aromatica (strain RCB): dcd (Q47IJ7)
- Desulfurococcus amylolyticus (strain DSM 18924 / JCM 16383 / VKM B-2413 / 1221n) (Desulfurococcus kamchatkensis): dcd (B8D5T1)
- Dichelobacter nodosus (strain VCS1703A): dcd (A5EVM4)
- Ectopseudomonas mendocina (strain ymp) (Pseudomonas mendocina): dcd (A4XS57)
- Edwardsiella ictaluri (strain 93-146): dcd (C5BCP0)
- Ehrlichia canis (strain Jake): dcd (Q3YRB6)
- Ehrlichia sennetsu (strain ATCC VR-367 / Miyayama) (Neorickettsia sennetsu): dcd (Q2GCG8)
- Enterobacter sp. (strain 638): dcd (A4WCB5)
- Erwinia tasmaniensis (strain DSM 17950 / CFBP 7177 / CIP 109463 / NCPPB 4357 / Et1/99): dcd (B2VFR2)
- Erythrobacter litoralis (strain HTCC2594): dcd (Q2N7F4)
- Escherichia coli (strain 55989 / EAEC): dcd (B7L9T9)
- Escherichia coli (strain ATCC 8739 / DSM 1576 / NBRC 3972 / NCIMB 8545 / WDCM 00012 / Crooks): dcd (B1IZ09)
- Escherichia coli (strain K12 / DH10B): dcd (B1X701)
- Escherichia coli (strain K12 / MC4100 / BW2952): dcd (C4ZSF3)
- Escherichia coli (strain K12): dcd (P28248)
- Escherichia coli (strain SE11): dcd (B6I8D6)
- Escherichia coli (strain SMS-3-5 / SECEC): dcd (B1LNX6)
- Escherichia coli (strain UTI89 / UPEC): dcd (Q1RA05)
- Escherichia coli O127:H6 (strain E2348/69 / EPEC): dcd (B7UTA3)
- Escherichia coli O139:H28 (strain E24377A / ETEC): dcd (A7ZNN9)
- Escherichia coli O157:H7: dcd (P63902)
- Escherichia coli O157:H7 (strain EC4115 / EHEC): dcd (B5YUC5)
- Escherichia coli O17:K52:H18 (strain UMN026 / ExPEC): dcd (B7NCA1)
- Escherichia coli O1:K1 / APEC: dcd (A1ACS1)
- Escherichia coli O45:K1 (strain S88 / ExPEC): dcd (B7ME78)
- Escherichia coli O6:H1 (strain CFT073 / ATCC 700928 / UPEC): dcd (P63901)
- Escherichia coli O6:K15:H31 (strain 536 / UPEC): dcd (Q0TG25)
- Escherichia coli O7:K1 (strain IAI39 / ExPEC): dcd (B7NQC0)
- Escherichia coli O8 (strain IAI1): dcd (B7M449)
- Escherichia coli O81 (strain ED1a): dcd (B7MWX9)
- Escherichia coli O9:H4 (strain HS): dcd (A8A1T7)
- Escherichia fergusonii (strain ATCC 35469 / DSM 13698 / CCUG 18766 / IAM 14443 / JCM 21226 / LMG 7866 / NBRC 102419 / NCTC 12128 / CDC 0568-73): dcd (B7LV29)
- Francisella philomiragia subsp. philomiragia (strain ATCC 25017 / CCUG 19701 / FSC 153 / O#319-036): dcd (B0U0D4)
- Francisella tularensis subsp. holarctica (strain FTNF002-00 / FTA): dcd (A7NCP9)
- Francisella tularensis subsp. holarctica (strain LVS): dcd (Q2A311)
- Francisella tularensis subsp. holarctica (strain OSU18): dcd (Q0BLI9)
- Francisella tularensis subsp. mediasiatica (strain FSC147): dcd (B2SGM6)
- Francisella tularensis subsp. novicida (strain ATCC 15482 / CCUG 33449 / U112): dcd (A0Q696)
- Francisella tularensis subsp. tularensis (strain FSC 198): dcd (Q14HL3)
- Francisella tularensis subsp. tularensis (strain SCHU S4 / Schu 4): dcd (Q5NG61)
- Francisella tularensis subsp. tularensis (strain WY96-3418): dcd (A4IXU4)
- Gemmatimonas aurantiaca (strain DSM 14586 / JCM 11422 / NBRC 100505 / T-27): dcd (C1A8Z5)
- Glaesserella parasuis serovar 5 (strain SH0165) (Haemophilus parasuis): dcd (B8F4U0)
- Gluconobacter oxydans (strain 621H) (Gluconobacter suboxydans): dcd (Q5FSM1)
- Granulibacter bethesdensis (strain ATCC BAA-1260 / CGDNIH1): dcd (Q0BTB7)
- Haemophilus ducreyi (strain 35000HP / ATCC 700724): dcd (Q7VL26)
- Haemophilus influenzae (strain 86-028NP): dcd (Q4QP54)
- Haemophilus influenzae (strain ATCC 51907 / DSM 11121 / KW20 / Rd): dcd (P44534)
- Haemophilus influenzae (strain PittEE): dcd (A5UB16)
- Haemophilus influenzae (strain PittGG): dcd (A5UFT9)
- Haloarcula marismortui (strain ATCC 43049 / DSM 3752 / JCM 8966 / VKM B-1809) (Halobacterium marismortui): dcd (Q5V1D1)
- Haloquadratum walsbyi (strain DSM 16790 / HBSQ001): dcd (Q18KN9)
- Halorhodospira halophila (strain DSM 244 / SL1) (Ectothiorhodospira halophila (strain DSM 244 / SL1)): dcd (A1WUY3)
- Halorubrum lacusprofundi (strain ATCC 49239 / DSM 5036 / JCM 8891 / ACAM 34): dcd (B9LSY2)
- Hamiltonella defensa subsp. Acyrthosiphon pisum (strain 5AT): dcd (C4K8I1)
- Helicobacter acinonychis (strain Sheeba): dcd (Q17YF5)
- Helicobacter hepaticus (strain ATCC 51449 / 3B1): dcd (Q7VJQ0)
- Helicobacter pylori (strain ATCC 700392 / 26695) (Campylobacter pylori): dcd (O25136)
- Helicobacter pylori (strain DSM 105292 / G27): dcd (B5Z879)
- Helicobacter pylori (strain J99 / ATCC 700824) (Campylobacter pylori J99): dcd (Q9ZKD0)
- Helicobacter pylori (strain P12): dcd (B6JMS3)
- Helicobacter pylori (strain Shi470): dcd (B2UUI8)
- Herminiimonas arsenicoxydans: dcd (A4G422)
- Herpetosiphon aurantiacus (strain ATCC 23779 / DSM 785 / 114-95): dcd (A9B2B7)
- Histophilus somni (strain 129Pt) (Haemophilus somnus): dcd (Q0I2Y8)
- Histophilus somni (strain 2336) (Haemophilus somnus): dcd (B0UT66)
- Homo sapiens (Human): CDADC1 (Q9BWV3)
- Hyperthermus butylicus (strain DSM 5456 / JCM 9403 / PLM1-5): dcd (A2BLY5)
- Idiomarina loihiensis (strain ATCC BAA-735 / DSM 15497 / L2-TR): dcd (Q5R0F4)
- Ignicoccus hospitalis (strain KIN4/I / DSM 18386 / JCM 14125): dcd (A8A906)
- Janthinobacterium sp. (strain Marseille) (Minibacterium massiliensis): dcd (A6SX77)
- Klebsiella pneumoniae subsp. pneumoniae (strain ATCC 700721 / MGH 78578): dcd (A6TBG5)
- Klebsiella variicola (strain 342) (Klebsiella pneumoniae): dcd (B5XT28)
- Korarchaeum cryptofilum (strain OPF8): dcd (B1L7R6)
- Koribacter versatilis (strain Ellin345): dcd (Q1ISG1)
- Laribacter hongkongensis (strain HLHK9): dcd (C1D4P1)
- Legionella pneumophila (strain Lens): dcd (Q5WSJ3)
- Legionella pneumophila (strain Paris): dcd (Q5X0R9)
- Legionella pneumophila subsp. pneumophila (strain Philadelphia 1 / ATCC 33152 / DSM 7513): dcd (Q5ZRC6)
- Leptothrix cholodnii (strain ATCC 51168 / LMG 8142 / SP-6) (Leptothrix discophora (strain SP-6)): dcd (B1XWK4)
- Macaca fascicularis (Crab-eating macaque) (Cynomolgus monkey): CDADC1 (Q4R683)
- Mannheimia succiniciproducens (strain KCTC 0769BP / MBEL55E): dcd (Q65S72)
- Marinobacter nauticus (strain ATCC 700491 / DSM 11845 / VT8) (Marinobacter aquaeolei): dcd (A1TZ68)
- Marinomonas sp. (strain MWYL1): dcd (A6VVJ7)
- Metallosphaera sedula (strain ATCC 51363 / DSM 5348 / JCM 9185 / NBRC 15509 / TH2): dcd (A4YD26)
- Methylacidiphilum infernorum (isolate V4) (Methylokorus infernorum (strain V4)): dcd (B3DX06)
- Methylococcus capsulatus (strain ATCC 33009 / NCIMB 11132 / Bath): dcd (Q60CV1)
- Mus musculus (Mouse): Cdadc1 (Q8BMD5)
- Natronomonas pharaonis (strain ATCC 35678 / DSM 2160 / CIP 103997 / JCM 8858 / NBRC 14720 / NCIMB 2260 / Gabara) (Halobacterium pharaonis): dcd (Q3IMI4)
- Nautilia profundicola (strain ATCC BAA-1463 / DSM 18972 / AmH): dcd (B9L789)
- Neisseria gonorrhoeae (strain ATCC 700825 / FA 1090): dcd (Q5F9H3)
- Neisseria gonorrhoeae (strain NCCP11945): dcd (B4RKC9)
- Neisseria meningitidis serogroup A / serotype 4A (strain DSM 15465 / Z2491): dcd (P63903)
- Neisseria meningitidis serogroup B (strain ATCC BAA-335 / MC58): dcd (P63904)
- Neisseria meningitidis serogroup C (strain 053442): dcd (A9M3Z7)
- Neisseria meningitidis serogroup C / serotype 2a (strain ATCC 700532 / DSM 15464 / FAM18): dcd (A1KT90)
- Nitratiruptor sp. (strain SB155-2): dcd (A6Q5J3)
- Nitrosococcus oceani (strain ATCC 19707 / BCRC 17464 / JCM 30415 / NCIMB 11848 / C-107): dcd (Q3JBW4)
- Nitrosomonas europaea (strain ATCC 19718 / CIP 103999 / KCTC 2705 / NBRC 14298): dcd (Q820Q1)
- Nitrosomonas eutropha (strain DSM 101675 / C91 / Nm57): dcd (Q0AES7)
- Nitrosospira multiformis (strain ATCC 25196 / NCIMB 11849 / C 71): dcd (Q2Y7L1)
- Novosphingobium aromaticivorans (strain ATCC 700278 / DSM 12444 / CCUG 56034 / CIP 105152 / NBRC 16084 / F199): dcd (Q2GC28)
- Orientia tsutsugamushi (strain Boryong) (Rickettsia tsutsugamushi): dcd (A5CFN1)
- Orientia tsutsugamushi (strain Ikeda) (Rickettsia tsutsugamushi): dcd (B3CUK6)
- Paraburkholderia phymatum (strain DSM 17167 / CIP 108236 / LMG 21445 / STM815) (Burkholderia phymatum): dcd (B2JEP7)
- Paraburkholderia phytofirmans (strain DSM 17436 / LMG 22146 / PsJN) (Burkholderia phytofirmans): dcd (B2T181)
- Paraburkholderia xenovorans (strain LB400): dcd (Q143I2)
- Paracidovorax citrulli (strain AAC00-1) (Acidovorax citrulli): dcd (A1TL98)
- Paramagnetospirillum magneticum (strain ATCC 700264 / AMB-1) (Magnetospirillum magneticum): dcd (Q2W744)
- Pasteurella multocida (strain Pm70): dcd (P57891)
- Pectobacterium atrosepticum (strain SCRI 1043 / ATCC BAA-672) (Erwinia carotovora subsp. atroseptica): dcd (Q6D7B3)
- Pectobacterium carotovorum subsp. carotovorum (strain PC1): dcd (C6DCI7)
- Pelagibacter ubique (strain HTCC1062): dcd (Q4FNE5)
- Photorhabdus laumondii subsp. laumondii (strain DSM 15139 / CIP 105565 / TT01) (Photorhabdus luminescens subsp. laumondii): dcd (Q7N6J3)
- Polaromonas sp. (strain JS666 / ATCC BAA-500): dcd (Q12DD9)
- Pongo abelii (Sumatran orangutan) (Pongo pygmaeus abelii): CDADC1 (Q5RAX4)
- Proteus mirabilis (strain HI4320): dcd (B4ESY9)
- Protochlamydia amoebophila (strain UWE25): dcd (Q6MCL7)
- Pseudoalteromonas atlantica (strain T6c / ATCC BAA-1087): dcd (Q15UL9)
- Pseudoalteromonas translucida (strain TAC 125): dcd (Q3IL08)
- Pseudomonas aeruginosa (strain ATCC 15692 / DSM 22644 / CIP 104116 / JCM 14847 / LMG 12228 / 1C / PRS 101 / PAO1): dcd (Q9HYC9)
- Pseudomonas aeruginosa (strain LESB58): dcd (B7UWK0)
- Pseudomonas aeruginosa (strain UCBPP-PA14): dcd (Q02QW9)
- Pseudomonas fluorescens (strain Pf0-1): dcd (Q3KH11)
- Pseudomonas fluorescens (strain SBW25): dcd (C3K710)
- Pseudomonas paraeruginosa (strain DSM 24068 / PA7) (Pseudomonas aeruginosa (strain PA7)): dcd (A6V1U5)
- Pseudomonas putida (strain ATCC 47054 / DSM 6125 / CFBP 8728 / NCIMB 11950 / KT2440): dcd (Q88NV4)
- Pseudomonas putida (strain ATCC 700007 / DSM 6899 / JCM 31910 / BCRC 17059 / LMG 24140 / F1): dcd (A5VZJ1)
- Pseudomonas putida (strain GB-1): dcd (B0KUD5)
- Pseudomonas putida (strain W619): dcd (B1J1A3)
- Pseudomonas savastanoi pv. phaseolicola (strain 1448A / Race 6) (Pseudomonas syringae pv. phaseolicola (strain 1448A / Race 6)): dcd (Q48LT4)
- Pseudomonas syringae pv. syringae (strain B728a): dcd (Q4ZPK9)
- Pseudomonas syringae pv. tomato (strain ATCC BAA-871 / DC3000): dcd (Q87XN2)
- Psychrobacter arcticus (strain DSM 17307 / VKM B-2377 / 273-4): dcd (Q4FRT5)
- Psychrobacter cryohalolentis (strain ATCC BAA-1226 / DSM 17306 / VKM B-2378 / K5): dcd (Q1QAD8)
- Psychrobacter sp. (strain PRwf-1): dcd (A5WG49)
- Psychromonas ingrahamii (strain DSM 17664 / CCUG 51855 / 37): dcd (A1SSZ3)
- Pyrobaculum aerophilum (strain ATCC 51768 / DSM 7523 / JCM 9630 / CIP 104966 / NBRC 100827 / IM2): dcd (Q8ZW23)
- Pyrobaculum arsenaticum (strain DSM 13514 / JCM 11321 / PZ6): dcd (A4WMK4)
- Pyrobaculum calidifontis (strain DSM 21063 / JCM 11548 / VA1): dcd (A3MUX9)
- Pyrobaculum islandicum (strain DSM 4184 / JCM 9189 / GEO3): dcd (A1RVJ1)
- Pyrobaculum neutrophilum (strain DSM 2338 / JCM 9278 / NBRC 100436 / V24Sta) (Thermoproteus neutrophilus): dcd (B1Y8Z1)
- Pyrococcus abyssi (strain GE5 / Orsay): dcd (Q9UXS8)
- Pyrococcus furiosus (strain ATCC 43587 / DSM 3638 / JCM 8422 / Vc1): dcd (Q8X251)
- Pyrococcus horikoshii (strain ATCC 700860 / DSM 12428 / JCM 9974 / NBRC 100139 / OT-3): dcd (O57706)
- Ralstonia nicotianae (strain ATCC BAA-1114 / GMI1000) (Ralstonia solanacearum): dcd (Q8XWV4)
- Ralstonia pickettii (strain 12J): dcd (B2UA12)
- Rhizorhabdus wittichii (strain DSM 6014 / CCUG 31198 / JCM 15750 / NBRC 105917 / EY 4224 / RW1) (Sphingomonas wittichii): dcd (A5VDM8)
- Rhodopirellula baltica (strain DSM 10527 / NCIMB 13988 / SH1): dcd (Q7UU94)
- Rhodospirillum centenum (strain ATCC 51521 / SW): dcd (B6INF8)
- Rhodospirillum rubrum (strain ATCC 11170 / ATH 1.1.1 / DSM 467 / LMG 4362 / NCIMB 8255 / S1): dcd (Q2RQK4)
- Rickettsia africae (strain ESF-5): dcd (C3PMB0)
- Rickettsia akari (strain Hartford): dcd (A8GM16)
- Rickettsia bellii (strain OSU 85-389): dcd (A8GUI6)
- Rickettsia bellii (strain RML369-C): dcd (Q1RGY6)
- Rickettsia canadensis (strain McKiel): dcd (A8EXD6)
- Rickettsia conorii (strain ATCC VR-613 / Malish 7): dcd (Q92JG8)
- Rickettsia felis (strain ATCC VR-1525 / URRWXCal2) (Rickettsia azadi): dcd (Q4UNF3)
- Rickettsia peacockii (strain Rustic): dcd (C4K188)
- Rickettsia prowazekii (strain Madrid E): dcd (Q9ZE77)
- Rickettsia rickettsii (strain Sheila Smith): dcd (A8GQN3)
- Rickettsia typhi (strain ATCC VR-144 / Wilmington): dcd (Q68XU3)
- Roseiflexus castenholzii (strain DSM 13941 / HLO8): dcd (A7NGH6)
- Saccharolobus solfataricus (strain ATCC 35092 / DSM 1617 / JCM 11322 / P2) (Sulfolobus solfataricus): dcd (Q980T7)
- Saccharophagus degradans (strain 2-40 / ATCC 43961 / DSM 17024): dcd (Q21I23)
- Salmonella agona (strain SL483): dcd (B5EXU9)
- Salmonella arizonae (strain ATCC BAA-731 / CDC346-86 / RSK2980): dcd (A9MKX9)
- Salmonella choleraesuis (strain SC-B67): dcd (Q57MN2)
- Salmonella dublin (strain CT_02021853): dcd (B5FMU0)
- Salmonella enteritidis PT4 (strain P125109): dcd (B5R0B4)
- Salmonella gallinarum (strain 287/91 / NCTC 13346): dcd (B5RBW2)
- Salmonella heidelberg (strain SL476): dcd (B4T9T3)
- Salmonella newport (strain SL254): dcd (B4SX92)
- Salmonella paratyphi A (strain AKU_12601): dcd (B5BF74)
- Salmonella paratyphi A (strain ATCC 9150 / SARB42): dcd (Q5PDX5)
- Salmonella paratyphi B (strain ATCC BAA-1250 / SPB7): dcd (A9N7M1)
- Salmonella paratyphi C (strain RKS4594): dcd (C0Q1G1)
- Salmonella schwarzengrund (strain CVM19633): dcd (B4TNH8)
- Salmonella typhi: dcd (P63906)
- Salmonella typhimurium (strain LT2 / SGSC1412 / ATCC 700720): dcd (P63905)
- Serratia proteamaculans (strain 568): dcd (A8GC41)
- Shewanella amazonensis (strain ATCC BAA-1098 / SB2B): dcd (A1S795)
- Shewanella baltica (strain OS155 / ATCC BAA-1091): dcd (A3D5E2)
- Shewanella baltica (strain OS185): dcd (A6WP53)
- Shewanella baltica (strain OS195): dcd (A9L4F3)
- Shewanella baltica (strain OS223): dcd (B8E961)
- Shewanella frigidimarina (strain NCIMB 400): dcd (Q081H6)
- Shewanella loihica (strain ATCC BAA-1088 / PV-4): dcd (A3QD95)
- Shewanella oneidensis (strain ATCC 700550 / JCM 31522 / CIP 106686 / LMG 19005 / NCIMB 14063 / MR-1): dcd (Q8EDX5)
- Shewanella putrefaciens (strain CN-32 / ATCC BAA-453): dcd (A4Y7K5)
- Shewanella sp. (strain ANA-3): dcd (A0KW27)
- Shewanella sp. (strain MR-4): dcd (Q0HJN3)
- Shewanella sp. (strain MR-7): dcd (Q0HVX9)
- Shewanella sp. (strain W3-18-1): dcd (A1RIY3)
- Shigella boydii serotype 18 (strain CDC 3083-94 / BS512): dcd (B2TYB7)
- Shigella boydii serotype 4 (strain Sb227): dcd (Q323E8)
- Shigella dysenteriae serotype 1 (strain Sd197): dcd (Q32EH3)
- Shigella flexneri: dcd (Q83QZ5)
- Shigella flexneri serotype 5b (strain 8401): dcd (Q0T366)
- Shigella sonnei (strain Ss046): dcd (Q3Z0D8)
- Sodalis glossinidius (strain morsitans): dcd (Q2NUC6)
- Sphingopyxis alaskensis (strain DSM 13593 / LMG 18877 / RB2256) (Sphingomonas alaskensis): dcd (Q1GV40)
- Staphylothermus marinus (strain ATCC 43588 / DSM 3639 / JCM 9404 / F1): dcd (A3DNG5)
- Stenotrophomonas maltophilia (strain K279a): dcd (B2FP14)
- Stenotrophomonas maltophilia (strain R551-3): dcd (B4SQX4)
- Sulfolobus acidocaldarius (strain ATCC 33909 / DSM 639 / JCM 8929 / NBRC 15157 / NCIMB 11770): dcd (Q4JAM0)
- Sulfurisphaera tokodaii (strain DSM 16993 / JCM 10545 / NBRC 100140 / 7) (Sulfolobus tokodaii): dcd (Q976G3)
- Sulfurovum sp. (strain NBC37-1): dcd (A6Q6E1)
- Teredinibacter turnerae (strain ATCC 39867 / T7901): dcd (C5BNH5)
- Thermococcus gammatolerans (strain DSM 15229 / JCM 11827 / EJ3): dcd (C5A430)
- Thermococcus kodakarensis (strain ATCC BAA-918 / JCM 12380 / KOD1) (Pyrococcus kodakaraensis (strain KOD1)): dcd (Q5JH10)
- Thermococcus sibiricus (strain DSM 12597 / MM 739): dcd (C6A1F7)
- Thermomicrobium roseum (strain ATCC 27502 / DSM 5159 / P-2): dcd (B9KYK0)
- Thermoplasma acidophilum (strain ATCC 25905 / DSM 1728 / JCM 9062 / NBRC 15155 / AMRC-C165): dcd (Q9HKK0)
- Thioalkalivibrio sulfidiphilus (strain HL-EbGR7): dcd (B8GMA8)
- Thiobacillus denitrificans (strain ATCC 25259 / T1): dcd (Q3SH29)
- Tolumonas auensis (strain DSM 9187 / NBRC 110442 / TA 4): dcd (C4LEX2)
- Variovorax paradoxus (strain S110): dcd (C5CV58)
- Wigglesworthia glossinidia brevipalpis: dcd (Q8D218)
- Wolbachia pipientis subsp. Culex pipiens (strain wPip): dcd (B3CNH7)
- Wolbachia pipientis wMel: dcd (Q73I07)
- Wolbachia sp. subsp. Brugia malayi (strain TRS): dcd (Q5GSZ3)
- Wolbachia sp. subsp. Drosophila simulans (strain wRi): dcd (C0R2R5)
- Wolinella succinogenes (strain ATCC 29543 / DSM 1740 / CCUG 13145 / JCM 31913 / LMG 7466 / NCTC 11488 / FDC 602W) (Vibrio succinogenes): dcd (Q7M9A0)
- Xanthomonas campestris pv. campestris (strain 8004): dcd (Q4UWF9)
- Xanthomonas campestris pv. campestris (strain ATCC 33913 / DSM 3586 / NCPPB 528 / LMG 568 / P 25): dcd (Q8P7P1)
- Xanthomonas campestris pv. campestris (strain B100): dcd (B0RR56)
- Xanthomonas citri pv. citri (strain 306): dcd (Q8PJ05)
- Xanthomonas euvesicatoria pv. vesicatoria (strain 85-10) (Xanthomonas campestris pv. vesicatoria): dcd (Q3BRJ0)
- Xanthomonas oryzae pv. oryzae (strain KACC10331 / KXO85): dcd (Q5GXN9)
- Xanthomonas oryzae pv. oryzae (strain MAFF 311018): dcd (Q2P0R9)
- Xanthomonas oryzae pv. oryzae (strain PXO99A): dcd (B2SWC5)
- Xylella fastidiosa (strain 9a5c): dcd (Q9PFB6)
- Xylella fastidiosa (strain M12): dcd (B0U5C4)
- Xylella fastidiosa (strain M23): dcd (B2I9E4)
- Xylella fastidiosa (strain Temecula1 / ATCC 700964): dcd (Q87AD1)
- Yersinia enterocolitica serotype O:8 / biotype 1B (strain NCTC 13174 / 8081): dcd (A1JTX3)
- Yersinia pestis: dcd (Q8ZFZ8)
- Yersinia pestis (strain Pestoides F): dcd (A4TKM6)
- Yersinia pestis bv. Antiqua (strain Angola): dcd (A9R2M4)
- Yersinia pestis bv. Antiqua (strain Antiqua): dcd (Q1C9T5)
- Yersinia pestis bv. Antiqua (strain Nepal516): dcd (Q1CGU7)
- Yersinia pseudotuberculosis serotype I (strain IP32953): dcd (Q66C69)
- Yersinia pseudotuberculosis serotype IB (strain PB1/+): dcd (B2JZK6)
- Yersinia pseudotuberculosis serotype O:1b (strain IP 31758): dcd (A7FJJ3)
- Yersinia pseudotuberculosis serotype O:3 (strain YPIII): dcd (B1JPY5)

This is EC 3.5.4.13, dCTP deaminase.
Other names: deoxycytidine triphosphate deaminase
Class: Hydrolases (EC 3.-.-.-) > Acting on carbon-nitrogen bonds, other than peptide bonds (EC 3.5.-.-) > In cyclic amidines (EC 3.5.4.-)
